The induction of WRKY transcription factor signaling pathway by ABA
Bayesian modeling of plant drought resistance pathway. Aditya Lahiri, et al. BMC Plant Biol. 2019;19:96. PMC6417252, F1

The induction of WRKY transcription factor signaling pathway by ABA. Under drought conditions the plant hormone ABA gets activated. ABA then initiates the activation downstream drought response genes via the actions of transcription factors and protein complexes
